Category: Recoverin
Organism: Homo sapiens
Source: UniProt family, family

Members (11):
HPCA, HPCAL1, HPCAL4, KCNIP1, KCNIP2, KCNIP3, KCNIP4, NCALD, NCS1, RCVRN, VSNL1